Category: Scleroatonic muscular dystrophy
Organism: Homo sapiens
Source: DisGeNet, disease

Members (4):
COL12A1, COL6A1, COL6A2, COL6A3